SBP-3264
Type: synthetic organic

Targets:
serine/threonine kinase 3 [STK3] (inhibitor, inhibition; pIC50 7.4; human; PMID 34807584)
serine/threonine kinase 4 [STK4] (inhibitor, inhibition; pIC50 7.6; human; PMID 34807584)